active breakpoint cluster region-related protein
KEGG ortholog K20629
Symbol: ABR

Functional classification
  KEGG Orthology (KO) > Brite Hierarchies > Protein families: genetic information processing > Membrane trafficking
  Membrane trafficking > Others > Rho GTPase associated proteins > Rho GTPase-activating proteins

Genes in model organisms
  Homo sapiens (human): ABR
  Mus musculus (house mouse): Abr
  Drosophila melanogaster (fruit fly): RhoGAP1A
  Rattus norvegicus (rat): Abr
  Danio rerio (zebrafish): abr

Cross-references
  GO: 0005089

References
  Tan EC et al. The human active breakpoint cluster region-related gene encodes a brain protein with homology to guanine nucleotide exchange proteins and GTPase-activating proteins. J Biol Chem 268:27291-8 (1993) PMID:8262969
